MNXR181568: alcohol dehydrogenase [NAD(P)+]

Reaction: abieta-7,13-dien-18-al (MNXM490943) + NADPH (MNXM738702) = NADP(+) (MNXM5) + dehydroabietadienol (MNXM738350)
Not balanced or not checked.
EC numbers: 1.1.1.71 (alcohol dehydrogenase [NAD(P)(+)])

The same reaction in each source database:
- ModelSEED rxn36242 (alcohol dehydrogenase [NAD(P)+]; ALCOHOL-DEHYDROGENASE-NADP+-RXN.c.metaexp.CPD-8693_CPD-8722_NADP_NADPH; alcohol dehydrogenase [NAD(P)]; alcohol:NAD(P)+ oxidoreductase; aldehyde reductase (NADPH/NADH); retinal reductase): NADP + H+ + dehydroabietadienol = NADPH + Abietal
